# steroid 11beta-monooxygenase / corticosterone 18-monooxygenase
KEGG ortholog K07433
Symbol: CYP11B2
EC: 1.14.15.4, 1.14.15.5

Reactions catalysed:
Progesterone + 2 Reduced ferredoxin + Oxygen + 2 H+ <=> 11beta-Hydroxyprogesterone + 2 Oxidized ferredoxin + H2O (R02218)
2 Reduced adrenal ferredoxin + Androstenedione + Oxygen + 2 H+ <=> 11beta-Hydroxyandrost-4-ene-3,17-dione + 2 Oxidized adrenal ferredoxin + H2O (R02725)
11-Deoxycortisol + 2 Reduced ferredoxin + Oxygen + 2 H+ <=> Cortisol + 2 Oxidized ferredoxin + H2O (R02843)
Corticosterone + 2 Reduced adrenal ferredoxin + Oxygen + 2 H+ <=> 18-Hydroxycorticosterone + 2 Oxidized adrenal ferredoxin + H2O (R03262)
18-Hydroxycorticosterone + Reduced adrenal ferredoxin + Oxygen <=> Aldosterone + Oxidized adrenal ferredoxin + 2 H2O (R03263)
17alpha-Hydroxyprogesterone + 2 Reduced ferredoxin + Oxygen + 2 H+ <=> 21-Deoxycortisol + 2 Oxidized ferredoxin + H2O (R03329)
11-Deoxycorticosterone + 2 Reduced ferredoxin + Oxygen + 2 H+ <=> Corticosterone + 2 Oxidized ferredoxin + H2O (R03851)
17alpha,21-Dihydroxypregnenolone + 2 Reduced ferredoxin + Oxygen + 2 H+ <=> 11beta,17alpha,21-Trihydroxypregnenolone + 2 Oxidized ferredoxin + H2O (R04850)

Pathways:
Steroid hormone biosynthesis (map00140)
Metabolic pathways (map01100)
Aldosterone synthesis and secretion (map04925)

Modules:
C21-Steroid hormone biosynthesis, progesterone => corticosterone/aldosterone (M00108)

Diseases:
Aldosterone synthase deficiency (H00258)
Glucocorticoid-remediable aldosteronism (GRA) (H00602)
High blood pressure (H01633)

Functional classification:
KEGG Orthology (KO) > Brite Hierarchies > Protein families: metabolism > Cytochrome P450
Enzymes > 1. Oxidoreductases > 1.14  Acting on paired donors, with incorporation or reduction of molecular oxygen > 1.14.15  With reduced iron-sulfur protein as one donor, and incorporation of one atom of oxygen into the other donor > 1.14.15.4  steroid 11beta-monooxygenase
Enzymes > 1. Oxidoreductases > 1.14  Acting on paired donors, with incorporation or reduction of molecular oxygen > 1.14.15  With reduced iron-sulfur protein as one donor, and incorporation of one atom of oxygen into the other donor > 1.14.15.5  corticosterone 18-monooxygenase
Cytochrome P450 > Cytochrome P450, animal type > CYP11 family

Genes in model organisms:
Homo sapiens (human): CYP11B2

Cross-references:
GO: 0004507 0047783

References:
Mornet E et al. Characterization of two genes encoding human steroid 11 beta-hydroxylase (P-450(11) beta). J Biol Chem 264:20961-7 (1989) PMID:2592361
Bureik M et al. The human steroid hydroxylases CYP1B1 and CYP11B2. Biol Chem 383:1537-51 (2002) doi:10.1515/BC.2002.174
